probable FMN oxidoreductase (PA2716)

Organism: Pseudomonas aeruginosa PAO1
Location: Cytoplasmic
General function: oxidation-reduction process
Specific function: catalytic activity, FMN binding, oxidoreductase activity